Class I-like SAM-binding methyltransferase superfamily, Protein arginine N-methyltransferase
Organism: Homo sapiens
Source: UniProt family, family

Members (9):
- CARM1, PRMT1, PRMT2, PRMT3, PRMT5, PRMT6, PRMT7, PRMT8, PRMT9